Organism: Homo sapiens

Ligands in cell-cell communication lists:
CCL25 (C-C motif chemokine 25): listed by CellChatDB (via LIANA), CellChatDB v2, CellPhoneDB (via LIANA), CellPhoneDB v5, CellTalkDB, Cellinker (via LIANA), ConnectomeDB2025, EMBRACE (via LIANA), Guide to Pharmacology (via LIANA), ICELLNET (via LIANA), ICELLNET v2, LIANA consensus, LRdb, NicheNet v1, NicheNet v2, OmniPath ligrecextra, Pavlicev 2017, Ramilowski 2015, connectomeDB2020, iTALK; CCL signalling; secreted signaling; KEGG: hsa04060; Signaling by Chemokines; ligand-receptor; Chemokine: CC; secreted ligand; literature supported; stimulation; cytokine; PMID 24218476, 22633458, 23341447, 10706668, 32480426
CCL19 (C-C motif chemokine 19): listed by CellChatDB (via LIANA), CellChatDB v2, CellPhoneDB (via LIANA), CellPhoneDB v5, CellTalkDB, Cellinker (via LIANA), ConnectomeDB2025, Guide to Pharmacology (via LIANA), ICELLNET (via LIANA), ICELLNET v2, LIANA consensus, LRdb, NicheNet v1, NicheNet v2, OmniPath ligrecextra, Pavlicev 2017, Ramilowski 2015, connectomeDB2020, iTALK; CCL signalling; secreted signaling; KEGG: hsa04060; Signaling by Chemokines; ligand-receptor; Chemokine: CC; secreted ligand; literature supported; stimulation; cytokine; PMID 24218476, 22633458, 23341447, 10706668, 32480426, 16189514
CCL21 (C-C motif chemokine 21): listed by CellChatDB (via LIANA), CellChatDB v2, CellPhoneDB (via LIANA), CellPhoneDB v5, CellTalkDB, Cellinker (via LIANA), ConnectomeDB2025, Guide to Pharmacology (via LIANA), ICELLNET (via LIANA), ICELLNET v2, LIANA consensus, LRdb, NicheNet v1, NicheNet v2, OmniPath ligrecextra, Pavlicev 2017, Ramilowski 2015, connectomeDB2020, iTALK; CCL signalling; secreted signaling; KEGG: hsa04060; Signaling by Chemokines; ligand-receptor; Chemokine: CC; secreted ligand; literature supported; stimulation; cytokine; PMID 24218476, 22633458, 23341447, 10706668, 32480426, 16713569
CXCL13 (C-X-C motif chemokine 13): listed by Baccin 2019 (via LIANA), CellPhoneDB (via LIANA), CellPhoneDB v5, CellTalkDB, Cellinker (via LIANA), ICELLNET (via LIANA), ICELLNET v2, LIANA consensus, LRdb, NicheNet v1, NicheNet v2, OmniPath ligrecextra, Ramilowski 2015, connectomeDB2020, iTALK; Signaling by Chemokines; ligand-receptor; Chemokine: CXC; secreted ligand; literature supported; predicted; cytokine; PMID 24218476, 22633458, 706668, 10706668
CCL13 (C-C motif chemokine 13): listed by CellChatDB (via LIANA), CellChatDB v2, CellTalkDB, Cellinker (via LIANA), ConnectomeDB2025, EMBRACE (via LIANA), LIANA consensus, LRdb, NicheNet v1, NicheNet v2, OmniPath ligrecextra, Ramilowski 2015, connectomeDB2020, iTALK; CCL signalling; secreted signaling; secreted ligand; literature supported; predicted; stimulation; cytokine; PMID 26740381, 10734104, 9405404, 16189514
CCL8 (C-C motif chemokine 8): listed by Baccin 2019 (via LIANA), CellChatDB (via LIANA), CellChatDB v2, CellTalkDB, Cellinker (via LIANA), ConnectomeDB2025, LIANA consensus, LRdb, NicheNet v1, NicheNet v2, OmniPath ligrecextra, Ramilowski 2015, connectomeDB2020, iTALK; CCL signalling; secreted signaling; secreted ligand; literature supported; predicted; stimulation; cytokine; PMID 26740381, 10734104, 9405404
CCL11 (Eotaxin): listed by CellPhoneDB (via LIANA), CellTalkDB, Cellinker (via LIANA), ConnectomeDB2025, EMBRACE (via LIANA), LIANA consensus, LRdb, NicheNet v1, NicheNet v2, OmniPath ligrecextra, Ramilowski 2015, connectomeDB2020, iTALK; secreted ligand; literature supported; predicted; cytokine; PMID 10734104, 9405404
CCL2 (C-C motif chemokine 2): listed by Baccin 2019 (via LIANA), CellTalkDB, Cellinker (via LIANA), ConnectomeDB2025, LIANA consensus, LRdb, NicheNet v1, NicheNet v2, OmniPath ligrecextra, Ramilowski 2015, connectomeDB2020, iTALK; secreted ligand; literature supported; predicted; cytokine; PMID 10734104, 9405404, 16189514, 9364936
CCL7 (C-C motif chemokine 7): listed by CellTalkDB, Cellinker (via LIANA), ConnectomeDB2025, EMBRACE (via LIANA), LIANA consensus, LRdb, NicheNet v1, NicheNet v2, OmniPath ligrecextra, Ramilowski 2015, connectomeDB2020, iTALK; secreted ligand; literature supported; predicted; cytokine; PMID 10734104, 9405404, 9364936
CCL5 (C-C motif chemokine 5): listed by CellPhoneDB (via LIANA), CellTalkDB, Cellinker (via LIANA), EMBRACE (via LIANA), LIANA consensus, LRdb, NicheNet v1, OmniPath ligrecextra, Ramilowski 2015, iTALK; literature supported; predicted; cytokine; PMID 21056554, 12885941, 9469451, 9405404, 16189514
CCL20 (C-C motif chemokine 20): listed by Cellinker (via LIANA), ConnectomeDB2025, LIANA consensus, NicheNet v2, connectomeDB2020; secreted ligand; PMID 32533638, 32480426
CCL1 (C-C motif chemokine 1): listed by CellChatDB (via LIANA), CellChatDB v2, LIANA consensus, OmniPath ligrecextra; CCL signalling; secreted signaling; KEGG: hsa04060; stimulation
CCL28 (C-C motif chemokine 28): listed by NicheNet v1, NicheNet v2; predicted
CCL14 (C-C motif chemokine 14): listed by NicheNet v1; predicted
CCL22 (C-C motif chemokine 22): listed by ConnectomeDB2025; PMID 32480426
CCL27 (C-C motif chemokine 27): listed by NicheNet v1; predicted
CCL3 (C-C motif chemokine 3): listed by NicheNet v1; predicted
CCL3L3: listed by NicheNet v1; predicted
CCL4 (C-C motif chemokine 4): listed by NicheNet v1; predicted

Receptor: ACKR4
Protein name: Atypical chemokine receptor 4